MTMR11 (Homo sapiens): relations recorded in Comparative Toxicogenomics Database
Gene-to-gene relations here were derived automatically, often by joining two papers through a shared chemical. They need not mean that one gene acts on the other.

MTMR11 has its expression controlled by NOG [PMID 27188386].
MTMR11 is affected by (+)-catechin [PMID 24763279]; 17beta-hydroxy-5alpha-androstan-3-one [PMID 29581250]; 5-aza-2'-deoxycytidine [PMID 23300844]; Arsenic [PMID 32525701]; Arsenic Trioxide [PMID 29633893]; Copper [PMID 20971185]; FR900359 [PMID 37730182]; Mercury [PMID 16823088]; N(alpha)-methyl-L-tryptophan [PMID 31054353]; O-methyleugenol [PMID 32234424]; Rosiglitazone [PMID 25572481]; acrylamide [PMID 32763439]; aflatoxin B1 [PMID 27153756]; aldehyde [PMID 25014914]; all-trans-retinoic acid [PMID 33167477]; bisphenol A [PMID 25181051, 27685785, 34186270, 34585602, 37894381]; butanal [PMID 26079696]; cadmium atom [PMID 24376830]; cadmium dichloride [PMID 26472689, 33453195]; cisplatin [PMID 23300844, 27392435]; cyclosporin A [PMID 25562108, 27989131]; daidzein [PMID 27424125]; daidzein 7-O-beta-D-glucoside [PMID 27424125]; dorsomorphin [PMID 27188386]; doxorubicin [PMID 29803840].
MTMR11 is affected by entinostat [PMID 27188386]; genistein [PMID 27424125]; genistein 7-O-beta-D-glucoside [PMID 27424125]; glycitein [PMID 27424125]; glycitin [PMID 27424125]; nickel atom [PMID 25583101]; paracetamol [PMID 21420995, 33387578]; pentanal [PMID 26079696]; phenylmercury acetate [PMID 26272509, 27188386]; propanal [PMID 26079696]; sodium arsenite [PMID 29301061, 37682722]; sulforaphane [PMID 31838189]; testosterone [PMID 33359661]; valproic acid [PMID 29154799].